SLC51B: pathway-derived functional interactions
Reactome functional interaction network. Organism: Homo sapiens.

SLC51B is functionally linked, without direction, to [same complex] SLC51A.